GTP-binding
Organism: Homo sapiens
Source: UniProt keyword, keyword

Members (357):
- ACSM1, ACSM5, ACSM6, ADSS1, ADSS2, AGAP1, AGAP2, AGAP3, AK3, AK4, ARF1, ARF3, ARF4, ARF5, ARF6, ARFRP1, ARHGAP35, ARL1, ARL10, ARL11, ARL13A, ARL13B, ARL14, ARL15, ARL16, ARL17A, ARL2, ARL3, ARL4A, ARL4C, ARL4D, ARL5A, ARL5B, ARL5C, ARL6, ARL8A, ARL8B, ARL9, ATL1, ATL2, ATL3, BMS1, CDC42, CGAS, CIITA, CPLANE2, CRACR2A, DAP3, DAPK1, DIRAS1
- DIRAS2, DIRAS3, DNAJC27, DNM1, DNM1L, DNM2, DNM3, DRG1, DRG2, EEF1A1, EEF1A1P5, EEF1A2, EEF2, EEFSEC, EFL1, EFTUD2, EIF2S3, EIF2S3B, EIF5, EIF5B, ERAL1, ERAS, FPGT, GBP1, GBP2, GBP3, GBP4, GBP5, GBP6, GBP7, GCH1, GEM, GFM1, GFM2, GIMAP1, GIMAP2, GIMAP4, GIMAP5, GIMAP6, GIMAP7, GIMAP8, GIMD1, GLUD1, GMPPB, GNA11, GNA12, GNA13, GNA14, GNA15, GNAI1
- GNAI2, GNAI3, GNAL, GNAO1, GNAQ, GNAS, GNAT1, GNAT2, GNAT3, GNAZ, GNL1, GNL2, GNL3, GNL3L, GPN1, GPN2, GPN3, GSPT1, GSPT2, GTPBP1, GTPBP10, GTPBP2, GTPBP3, GTPBP4, GTPBP6, GTPBP8, GUCY1A1, GUCY1A2, GUCY1B1, GUCY1B2, GUCY2C, GUCY2D, GUCY2F, GUF1, GVINP1, HBS1L, HHAT, HRAS, IFT22, IFT27, IRGC, IRGM, KRAS, LRRK1, LRRK2, LSG1, MAB21L1, MFHAS1, MFN1, MFN2
- MMAA, MOCS1, MRAS, MTG1, MTG2, MTIF2, MX1, MX2, NIN, NKIRAS1, NKIRAS2, NOA1, NOLC1, NPR1, NPR2, NRAS, NUDT2, NUGGC, OPA1, P2RX7, PCK1, PCK2, PIP4K2B, RAB10, RAB11A, RAB11B, RAB12, RAB13, RAB14, RAB15, RAB17, RAB18, RAB19, RAB1A, RAB1B, RAB1C, RAB20, RAB21, RAB22A, RAB23, RAB24, RAB25, RAB26, RAB27A, RAB27B, RAB28, RAB29, RAB2A, RAB2B, RAB30
- RAB31, RAB32, RAB33A, RAB33B, RAB34, RAB35, RAB36, RAB37, RAB38, RAB39A, RAB39B, RAB3A, RAB3B, RAB3C, RAB3D, RAB40A, RAB40AL, RAB40B, RAB40C, RAB41, RAB42, RAB43, RAB44, RAB4A, RAB4B, RAB5A, RAB5B, RAB5C, RAB6A, RAB6B, RAB6C, RAB6D, RAB7A, RAB7B, RAB8A, RAB8B, RAB9A, RAB9B, RABL2A, RABL2B, RABL3, RABL6, RAC1, RAC2, RAC3, RALA, RALB, RAN, RAP1A, RAP1B
- RAP1BL, RAP2A, RAP2B, RAP2C, RASD1, RASD2, RASEF, RASL10A, RASL10B, RASL11A, RASL11B, RASL12, RCC1L, REM1, REM2, RERG, RERGL, RHEB, RHEBL1, RHOA, RHOB, RHOBTB1, RHOBTB2, RHOC, RHOD, RHOF, RHOG, RHOH, RHOJ, RHOQ, RHOT1, RHOT2, RHOU, RHOV, RIT1, RIT2, RND1, RND2, RND3, RNF112, RNGTT, RP2, RRAD, RRAGA, RRAGB, RRAGC, RRAGD, RRAS, RRAS2, RTCB
- RTKN, SAMHD1, SAR1A, SAR1B, SEPTIN1, SEPTIN10, SEPTIN11, SEPTIN12, SEPTIN14, SEPTIN2, SEPTIN3, SEPTIN4, SEPTIN5, SEPTIN6, SEPTIN7, SEPTIN8, SEPTIN9, SPAG1, SRP54, SRPRA, SRPRB, SUCLG2, TGM2, THG1L, TRIM23, TUBA1A, TUBA1B, TUBA1C, TUBA3C, TUBA3D, TUBA3E, TUBA4A, TUBA4B, TUBA8, TUBAL3, TUBB, TUBB1, TUBB2A, TUBB2B, TUBB3, TUBB4A, TUBB4B, TUBB6, TUBB8, TUBB8B, TUBD1, TUBE1, TUBG1, TUBG2, TUFM
- UPRT, URGCP, ZNG1A, ZNG1B, ZNG1C, ZNG1E, ZNG1F